Possible Homo sapiens genes, matched automatically to the figure's text: JUN, STK36, SUFU, RASGRP1, AURKA, PRKDC, ATM, HP, RBPJ, EP300, RAPGEF3, CREBBP, APC, FANCD2, RB1, NBN, LAMTOR3, LRP1, CTNNB1, FOS, SMAD5, SMAD1, RALBP1, MAP3K7, TAB2, SRC, CDC42, CDKN2C, RBL1, MYC, PTK2, GAB1, CBL, MDM2, TP53, BAD, BBC3, DIABLO, CYCS, CASP3, BID, BCL2L11, BAX, CFLAR, FADD, DAXX, FASLG

Caption: Molecular mechanism of cancer: Schematic drawing of “Molecular Mechanism of Cancer” obtained by ingenuity canonical pathway analysis of PRELP application to WERI-RB1 cells. The majority of cancer-associated pathways were downregulated in PRELP-treated WERI-RB1 cells. Red = upregulated; green = downregulated; orange = predicted upregulation; blue = predicted downregulation.
Paper: PRELP Regulates Cell–Cell Adhesion and EMT and Inhibits Retinoblastoma Progression. Jack Hopkins, et al. Cancers (Basel). 2022 Oct;14(19):4926. PMC9563430, F9
Pathway figure: PRELP Regulates Cell–Cell Adhesion and EMT and Inhibits Retinoblastoma Progression
